MNXR100709: Heparan-glucosaminide N-acetyltransferase, lysosomal

Reaction: acetyl-CoA [side 1] + Heparan sulfate, degradation product 2 [side 2] = Heparan sulfate, degradation product 3 [side 2] + CoA [side 1]
Not balanced or not checked. Transport between compartments.
Compounds:
- acetyl-CoA (MNXM1104266; chebi:57288), C23H34N7O17P3S, charge -4, SMILES CC(=O)SCCNC(=O)CCNC(=O)[C@H](O)C(C)(C)COP(=O)([O-])OP(=O)([O-])OC[C@H]1O[C@@H](N2C=NC3=C2N=CN=C3N)[C@H](O)[C@@H]1OP(=O)([O-])[O-]
- Heparan sulfate, degradation product 2 (MNXM11764; biggM:hs_deg2)
- Heparan sulfate, degradation product 3 (MNXM11771; biggM:hs_deg3)
- CoA (MNXM727276; chebi:57287), C21H32N7O16P3S, charge -4, SMILES CC(C)(COP(=O)([O-])OP(=O)([O-])OC[C@H]1O[C@@H](N2C=NC3=C2N=CN=C3N)[C@H](O)[C@@H]1OP(=O)([O-])[O-])[C@@H](O)C(=O)NCCC(=O)NCCS

The same reaction in each source database:
- BiGG HSAT1ly (Heparan-glucosaminide N-acetyltransferase, lysosomal): Coenzyme A [cytosol] + H+ [lysosome] + Heparan sulfate, degradation product 3 [lysosome] = Acetyl-CoA [cytosol] + Heparan sulfate, degradation product 2 [lysosome]
